Grape Seed Proanthocyanidins (part 3 of 4)
Homo sapiens, Comparative Toxicogenomics Database, MeSH C511402

- [Catechin co-treated with Grape Seed Proanthocyanidins] results in increased expression of MBD2 mRNA (PMID 24763279)
- [Catechin co-treated with Grape Seed Proanthocyanidins] results in increased expression of MBIP mRNA (PMID 24763279)
- [Catechin co-treated with Grape Seed Proanthocyanidins] results in decreased expression of MCF2 mRNA (PMID 24763279)
- [Catechin co-treated with Grape Seed Proanthocyanidins] results in increased expression of MCF2L2 mRNA (PMID 24763279)
- [Catechin co-treated with Grape Seed Proanthocyanidins] results in increased expression of MCFD2 mRNA (PMID 24763279)
- [Catechin co-treated with Grape Seed Proanthocyanidins] results in decreased expression of MCRIP2 mRNA (PMID 24763279)
- [Catechin co-treated with Grape Seed Proanthocyanidins] results in decreased expression of MCTS1 mRNA (PMID 24763279)
- [Catechin co-treated with Grape Seed Proanthocyanidins] results in decreased expression of ME3 mRNA (PMID 24763279)
- [Catechin co-treated with Grape Seed Proanthocyanidins] results in increased expression of MED14 mRNA (PMID 24763279)
- [Catechin co-treated with Grape Seed Proanthocyanidins] results in increased expression of MEF2B mRNA (PMID 24763279)
- [Catechin co-treated with Grape Seed Proanthocyanidins] results in increased expression of MESP2 mRNA (PMID 24763279)
- [Catechin co-treated with Grape Seed Proanthocyanidins] results in decreased expression of MIA2 mRNA (PMID 24763279)
- [Catechin co-treated with Grape Seed Proanthocyanidins] results in decreased expression of MICA mRNA (PMID 24763279)
- [Catechin co-treated with Grape Seed Proanthocyanidins] results in increased expression of MICAL3 mRNA (PMID 24763279)
- [Catechin co-treated with Grape Seed Proanthocyanidins] results in increased expression of MILIP mRNA (PMID 24763279)
- MIR19B1 inhibits the reaction [Grape Seed Proanthocyanidins results in increased expression of PTEN mRNA] (PMID 27289489)
- [Catechin co-treated with Grape Seed Proanthocyanidins] results in decreased expression of MIR99AHG mRNA (PMID 24763279)
- [Catechin co-treated with Grape Seed Proanthocyanidins] results in decreased expression of MLC1 mRNA (PMID 24763279)
- [Catechin co-treated with Grape Seed Proanthocyanidins] results in decreased expression of MLXIP mRNA (PMID 24763279)
- [Catechin co-treated with Grape Seed Proanthocyanidins] results in increased expression of MMD2 mRNA (PMID 24763279)
- [Catechin co-treated with Grape Seed Proanthocyanidins] results in increased expression of MOCOS mRNA (PMID 24763279)
- [Catechin co-treated with Grape Seed Proanthocyanidins] results in increased expression of MORC2 mRNA (PMID 24763279)
- [Catechin co-treated with Grape Seed Proanthocyanidins] results in increased expression of MORF4L2 mRNA (PMID 24763279)
- [Catechin co-treated with Grape Seed Proanthocyanidins] results in increased expression of MORN1 mRNA (PMID 24763279)
- [Catechin co-treated with Grape Seed Proanthocyanidins] results in increased expression of MPC1 mRNA (PMID 24763279)
- [Catechin co-treated with Grape Seed Proanthocyanidins] results in increased expression of MPP2 mRNA (PMID 24763279)
- [Catechin co-treated with Grape Seed Proanthocyanidins] results in decreased expression of MPV17 mRNA (PMID 24763279)
- [Catechin co-treated with Grape Seed Proanthocyanidins] results in increased expression of MRGPRX2 mRNA (PMID 24763279)
- [Catechin co-treated with Grape Seed Proanthocyanidins] results in increased expression of MRPL11 mRNA (PMID 24763279)
- [Catechin co-treated with Grape Seed Proanthocyanidins] results in decreased expression of MRPL16 mRNA (PMID 24763279)
- [Catechin co-treated with Grape Seed Proanthocyanidins] results in decreased expression of MRPL20 mRNA (PMID 24763279)
- [Catechin co-treated with Grape Seed Proanthocyanidins] results in decreased expression of MRPL4 mRNA (PMID 24763279)
- [Catechin co-treated with Grape Seed Proanthocyanidins] results in decreased expression of MRPS18C mRNA (PMID 24763279)
- [Catechin co-treated with Grape Seed Proanthocyanidins] results in increased expression of MRTFA mRNA (PMID 24763279)
- [Catechin co-treated with Grape Seed Proanthocyanidins] results in decreased expression of MS4A4A mRNA (PMID 24763279)
- [Catechin co-treated with Grape Seed Proanthocyanidins] results in decreased expression of MSMO1 mRNA (PMID 24763279)
- Grape Seed Proanthocyanidins inhibits the reaction [zinc chloride results in increased expression of MT1X mRNA] (PMID 20471814)
- Grape Seed Proanthocyanidins inhibits the reaction [zinc chloride results in increased expression of MT2A mRNA] (PMID 20471814)
- [Catechin co-treated with Grape Seed Proanthocyanidins] results in increased expression of MT3 mRNA (PMID 24763279)
- [Catechin co-treated with Grape Seed Proanthocyanidins] results in decreased expression of MTMR11 mRNA (PMID 24763279)
- [Catechin co-treated with Grape Seed Proanthocyanidins] results in decreased expression of MUCL3 mRNA (PMID 24763279)
- [Catechin co-treated with Grape Seed Proanthocyanidins] results in increased expression of MUL1 mRNA (PMID 24763279)
- [Catechin co-treated with Grape Seed Proanthocyanidins] results in decreased expression of MYDGF mRNA (PMID 24763279)
- [Catechin co-treated with Grape Seed Proanthocyanidins] results in increased expression of MYL10 mRNA (PMID 24763279)
- [Catechin co-treated with Grape Seed Proanthocyanidins] results in increased expression of MYO1A mRNA (PMID 24763279)
- [Catechin co-treated with Grape Seed Proanthocyanidins] results in decreased expression of MYO5B mRNA (PMID 24763279)
- [Catechin co-treated with Grape Seed Proanthocyanidins] results in increased expression of MYO5C mRNA (PMID 24763279)
- [Catechin co-treated with Grape Seed Proanthocyanidins] results in increased expression of MYOD1 mRNA (PMID 24763279)
- [Catechin co-treated with Grape Seed Proanthocyanidins] results in decreased expression of NAGA mRNA (PMID 24763279)
- [Catechin co-treated with Grape Seed Proanthocyanidins] results in decreased expression of NAGLU mRNA (PMID 24763279)
- [Catechin co-treated with Grape Seed Proanthocyanidins] results in decreased expression of NANOG mRNA (PMID 24763279)
- [Catechin co-treated with Grape Seed Proanthocyanidins] results in increased expression of NAT8L mRNA (PMID 24763279)
- [Catechin co-treated with Grape Seed Proanthocyanidins] results in increased expression of NCR1 mRNA (PMID 24763279)
- [Catechin co-treated with Grape Seed Proanthocyanidins] results in decreased expression of NCR3 mRNA (PMID 24763279)
- [Catechin co-treated with Grape Seed Proanthocyanidins] results in increased expression of NDOR1 mRNA (PMID 24763279)
- [Catechin co-treated with Grape Seed Proanthocyanidins] results in increased expression of NDUFB6 mRNA (PMID 24763279)
- [Catechin co-treated with Grape Seed Proanthocyanidins] results in decreased expression of NECAB1 mRNA (PMID 24763279)
- [Catechin co-treated with Grape Seed Proanthocyanidins] results in decreased expression of NECAP2 mRNA (PMID 24763279)
- [Catechin co-treated with Grape Seed Proanthocyanidins] results in increased expression of NEURL1 mRNA (PMID 24763279)
- [Catechin co-treated with Grape Seed Proanthocyanidins] results in increased expression of NFKBIA mRNA (PMID 24763279)
- [Catechin co-treated with Grape Seed Proanthocyanidins] results in decreased expression of NIT2 mRNA (PMID 24763279)
- [Catechin co-treated with Grape Seed Proanthocyanidins] results in decreased expression of NLGN1 mRNA (PMID 24763279)
- [Catechin co-treated with Grape Seed Proanthocyanidins] results in decreased expression of NME2 mRNA (PMID 24763279)
- [Catechin co-treated with Grape Seed Proanthocyanidins] results in decreased expression of NME3 mRNA (PMID 24763279)
- [Catechin co-treated with Grape Seed Proanthocyanidins] results in decreased expression of NMNAT1 mRNA (PMID 24763279)
- [Catechin co-treated with Grape Seed Proanthocyanidins] results in decreased expression of NNMT mRNA (PMID 24763279)
- [Catechin co-treated with Grape Seed Proanthocyanidins] results in decreased expression of NOL10 mRNA (PMID 24763279)
- [Catechin co-treated with Grape Seed Proanthocyanidins] results in increased expression of NPB mRNA (PMID 24763279)
- [Catechin co-treated with Grape Seed Proanthocyanidins] results in increased expression of NRDE2 mRNA (PMID 24763279)
- [Catechin co-treated with Grape Seed Proanthocyanidins] results in increased expression of NSMAF mRNA (PMID 24763279)
- [Catechin co-treated with Grape Seed Proanthocyanidins] results in decreased expression of NT5C mRNA (PMID 24763279)
- [Catechin co-treated with Grape Seed Proanthocyanidins] results in decreased expression of NT5C1B mRNA (PMID 24763279)
- [Catechin co-treated with Grape Seed Proanthocyanidins] results in decreased expression of NUMA1 mRNA (PMID 24763279)
- [Catechin co-treated with Grape Seed Proanthocyanidins] results in decreased expression of NUP210 mRNA (PMID 24763279)
- [Catechin co-treated with Grape Seed Proanthocyanidins] results in decreased expression of NUTM2A-AS1 mRNA (PMID 24763279)
- [Catechin co-treated with Grape Seed Proanthocyanidins] results in increased expression of NXF5 mRNA (PMID 24763279)
- [Catechin co-treated with Grape Seed Proanthocyanidins] results in decreased expression of NXPE1 mRNA (PMID 24763279)
- [Catechin co-treated with Grape Seed Proanthocyanidins] results in decreased expression of NXPH1 mRNA (PMID 24763279)
- [Catechin co-treated with Grape Seed Proanthocyanidins] results in decreased expression of OBP2A mRNA (PMID 24763279)
- [Catechin co-treated with Grape Seed Proanthocyanidins] results in increased expression of ODF4 mRNA (PMID 24763279)
- [Catechin co-treated with Grape Seed Proanthocyanidins] results in decreased expression of OLIG1 mRNA (PMID 24763279)
- [Catechin co-treated with Grape Seed Proanthocyanidins] results in decreased expression of OR1M1 mRNA (PMID 24763279)
- [Catechin co-treated with Grape Seed Proanthocyanidins] results in decreased expression of OR2C1 mRNA (PMID 24763279)
- [Catechin co-treated with Grape Seed Proanthocyanidins] results in increased expression of OR2H1 mRNA (PMID 24763279)
- [Catechin co-treated with Grape Seed Proanthocyanidins] results in increased expression of OR3A3 mRNA (PMID 24763279)
- [Catechin co-treated with Grape Seed Proanthocyanidins] results in decreased expression of OR4C46 mRNA (PMID 24763279)
- [Catechin co-treated with Grape Seed Proanthocyanidins] results in decreased expression of OR4Q3 mRNA (PMID 24763279)
- [Catechin co-treated with Grape Seed Proanthocyanidins] results in decreased expression of OR51A2 mRNA (PMID 24763279)
- [Catechin co-treated with Grape Seed Proanthocyanidins] results in increased expression of OR51G1 mRNA (PMID 24763279)
- [Catechin co-treated with Grape Seed Proanthocyanidins] results in decreased expression of OR51I2 mRNA (PMID 24763279)
- [Catechin co-treated with Grape Seed Proanthocyanidins] results in decreased expression of OR51Q1 mRNA (PMID 24763279)
- [Catechin co-treated with Grape Seed Proanthocyanidins] results in increased expression of OR6T1 mRNA (PMID 24763279)
- [Catechin co-treated with Grape Seed Proanthocyanidins] results in decreased expression of OR8K1 mRNA (PMID 24763279)
- [Catechin co-treated with Grape Seed Proanthocyanidins] results in increased expression of OSBPL11 mRNA (PMID 24763279)
- [Catechin co-treated with Grape Seed Proanthocyanidins] results in increased expression of OSGIN2 mRNA (PMID 24763279)
- [Catechin co-treated with Grape Seed Proanthocyanidins] results in increased expression of OTUD1 mRNA (PMID 24763279)
- [Catechin co-treated with Grape Seed Proanthocyanidins] results in decreased expression of OTUD5 mRNA (PMID 24763279)
- [Catechin co-treated with Grape Seed Proanthocyanidins] results in increased expression of OXR1 mRNA (PMID 24763279)
- [Catechin co-treated with Grape Seed Proanthocyanidins] results in decreased expression of P4HB mRNA (PMID 24763279)
- [Catechin co-treated with Grape Seed Proanthocyanidins] results in decreased expression of PABPC1P2 mRNA (PMID 24763279)
- [Catechin co-treated with Grape Seed Proanthocyanidins] results in decreased expression of PABPC3 mRNA (PMID 24763279)
- [Catechin co-treated with Grape Seed Proanthocyanidins] results in decreased expression of PATL2 mRNA (PMID 24763279)
- [Catechin co-treated with Grape Seed Proanthocyanidins] results in decreased expression of PBDC1 mRNA (PMID 24763279)
- [Catechin co-treated with Grape Seed Proanthocyanidins] results in decreased expression of PCDH11X mRNA (PMID 24763279)
- [Catechin co-treated with Grape Seed Proanthocyanidins] results in increased expression of PCDHGC4 mRNA (PMID 24763279)
- [Catechin co-treated with Grape Seed Proanthocyanidins] results in increased expression of PCNX1 mRNA (PMID 24763279)
- [Catechin co-treated with Grape Seed Proanthocyanidins] results in increased expression of PCSK7 mRNA (PMID 24763279)
- [Catechin co-treated with Grape Seed Proanthocyanidins] results in increased expression of PDC mRNA (PMID 24763279)
- [Catechin co-treated with Grape Seed Proanthocyanidins] results in decreased expression of PDE11A mRNA (PMID 24763279)
- [Catechin co-treated with Grape Seed Proanthocyanidins] results in decreased expression of PDGFRL mRNA (PMID 24763279)
- [Catechin co-treated with Grape Seed Proanthocyanidins] results in increased expression of PDHA1 mRNA (PMID 24763279)
- [Catechin co-treated with Grape Seed Proanthocyanidins] results in decreased expression of PDIA5 mRNA (PMID 24763279)
- [Catechin co-treated with Grape Seed Proanthocyanidins] results in increased expression of PDK3 mRNA (PMID 24763279)
- [Catechin co-treated with Grape Seed Proanthocyanidins] results in decreased expression of PDLIM5 mRNA (PMID 24763279)
- [Catechin co-treated with Grape Seed Proanthocyanidins] results in decreased expression of PDZD9 mRNA (PMID 24763279)
- [Catechin co-treated with Grape Seed Proanthocyanidins] results in increased expression of PEX14 mRNA (PMID 24763279)
- [Catechin co-treated with Grape Seed Proanthocyanidins] results in increased expression of PGA3 mRNA (PMID 24763279)
- [Catechin co-treated with Grape Seed Proanthocyanidins] results in decreased expression of PGGHG mRNA (PMID 24763279)
- [Catechin co-treated with Grape Seed Proanthocyanidins] results in increased expression of PHB1 mRNA (PMID 24763279)
- [Catechin co-treated with Grape Seed Proanthocyanidins] results in decreased expression of PHF19 mRNA (PMID 24763279)
- [Catechin co-treated with Grape Seed Proanthocyanidins] results in decreased expression of PHTF2 mRNA (PMID 24763279)
- [Catechin co-treated with Grape Seed Proanthocyanidins] results in decreased expression of PHYHIP mRNA (PMID 24763279)
- [Catechin co-treated with Grape Seed Proanthocyanidins] results in decreased expression of PI4KA mRNA (PMID 24763279)
- [Catechin co-treated with Grape Seed Proanthocyanidins] results in decreased expression of PI4KB mRNA (PMID 24763279)
- [Catechin co-treated with Grape Seed Proanthocyanidins] results in decreased expression of PIDD1 mRNA (PMID 24763279)
- [Catechin co-treated with Grape Seed Proanthocyanidins] results in decreased expression of PIEZO1 mRNA (PMID 24763279)
- [Catechin co-treated with Grape Seed Proanthocyanidins] results in increased expression of PIGS mRNA (PMID 24763279)
- [Catechin co-treated with Grape Seed Proanthocyanidins] results in decreased expression of PIH1D1 mRNA (PMID 24763279)
- [Catechin co-treated with Grape Seed Proanthocyanidins] results in decreased expression of PILRB mRNA (PMID 24763279)
- [Catechin co-treated with Grape Seed Proanthocyanidins] results in increased expression of PKD2L1 mRNA (PMID 24763279)
- [Catechin co-treated with Grape Seed Proanthocyanidins] results in decreased expression of PLA2G10 mRNA (PMID 24763279)
- [Catechin co-treated with Grape Seed Proanthocyanidins] results in increased expression of PLA2G2A mRNA (PMID 24763279)
- [Catechin co-treated with Grape Seed Proanthocyanidins] results in decreased expression of PLAA mRNA (PMID 24763279)
- [Catechin co-treated with Grape Seed Proanthocyanidins] results in decreased expression of PLAAT3 mRNA (PMID 24763279)
- [Catechin co-treated with Grape Seed Proanthocyanidins] results in increased expression of PLAAT5 mRNA (PMID 24763279)
- [Catechin co-treated with Grape Seed Proanthocyanidins] results in increased expression of PLAUR mRNA (PMID 24763279)
- [Catechin co-treated with Grape Seed Proanthocyanidins] results in increased expression of PLCB4 mRNA (PMID 24763279)
- [Catechin co-treated with Grape Seed Proanthocyanidins] results in decreased expression of PLCH1 mRNA (PMID 24763279)
- [Catechin co-treated with Grape Seed Proanthocyanidins] results in decreased expression of PLCL2 mRNA (PMID 24763279)
- [Catechin co-treated with Grape Seed Proanthocyanidins] results in decreased expression of PLEC mRNA (PMID 24763279)
- [Catechin co-treated with Grape Seed Proanthocyanidins] results in decreased expression of PLEKHG2 mRNA (PMID 24763279)
- [Catechin co-treated with Grape Seed Proanthocyanidins] results in increased expression of PLSCR5 mRNA (PMID 24763279)
- [Catechin co-treated with Grape Seed Proanthocyanidins] results in decreased expression of PMS2P2 mRNA (PMID 24763279)
- [Catechin co-treated with Grape Seed Proanthocyanidins] results in decreased expression of POGK mRNA (PMID 24763279)
- [Catechin co-treated with Grape Seed Proanthocyanidins] results in increased expression of POLE2 mRNA (PMID 24763279)
- [Catechin co-treated with Grape Seed Proanthocyanidins] results in decreased expression of POLR1HASP mRNA (PMID 24763279)
- [Catechin co-treated with Grape Seed Proanthocyanidins] results in increased expression of POLR2G mRNA (PMID 24763279)
- [Catechin co-treated with Grape Seed Proanthocyanidins] results in increased expression of POLR2M mRNA (PMID 24763279)
- [Catechin co-treated with Grape Seed Proanthocyanidins] results in decreased expression of POM121L10P mRNA (PMID 24763279)
- [Catechin co-treated with Grape Seed Proanthocyanidins] results in decreased expression of PPHLN1 mRNA (PMID 24763279)
- [Catechin co-treated with Grape Seed Proanthocyanidins] results in decreased expression of PPIA mRNA (PMID 24763279)
- [Catechin co-treated with Grape Seed Proanthocyanidins] results in increased expression of PPIL4 mRNA (PMID 24763279)
- [Catechin co-treated with Grape Seed Proanthocyanidins] results in decreased expression of PPM1E mRNA (PMID 24763279)
- [Catechin co-treated with Grape Seed Proanthocyanidins] results in increased expression of PPP1R12A mRNA (PMID 24763279)
- [Catechin co-treated with Grape Seed Proanthocyanidins] results in increased expression of PPP1R3C mRNA (PMID 24763279)
- [Catechin co-treated with Grape Seed Proanthocyanidins] results in increased expression of PPP4C mRNA (PMID 24763279)
- [Catechin co-treated with Grape Seed Proanthocyanidins] results in decreased expression of PRB4 mRNA (PMID 24763279)
- [Catechin co-treated with Grape Seed Proanthocyanidins] results in increased expression of PRDX1 mRNA (PMID 24763279)
- [Catechin co-treated with Grape Seed Proanthocyanidins] results in increased expression of PRKD3 mRNA (PMID 24763279)
- [Catechin co-treated with Grape Seed Proanthocyanidins] results in decreased expression of PRODH mRNA (PMID 24763279)
- [Catechin co-treated with Grape Seed Proanthocyanidins] results in decreased expression of PROZ mRNA (PMID 24763279)
- [Catechin co-treated with Grape Seed Proanthocyanidins] results in decreased expression of PRPSAP2 mRNA (PMID 24763279)
- [Catechin co-treated with Grape Seed Proanthocyanidins] results in increased expression of PRR27 mRNA (PMID 24763279)
- [Catechin co-treated with Grape Seed Proanthocyanidins] results in decreased expression of PRSS12 mRNA (PMID 24763279)
- [Catechin co-treated with Grape Seed Proanthocyanidins] results in decreased expression of PSMA1 mRNA (PMID 24763279)
- [Catechin co-treated with Grape Seed Proanthocyanidins] results in decreased expression of PSMA2 mRNA (PMID 24763279)
- [Catechin co-treated with Grape Seed Proanthocyanidins] results in increased expression of PSMG4 mRNA (PMID 24763279)
- Grape Seed Proanthocyanidins results in increased expression of and results in increased activity of PTEN protein (PMID 27289489)
- [Catechin co-treated with Grape Seed Proanthocyanidins] results in increased expression of PTGES2-DT mRNA (PMID 24763279)
- [Catechin co-treated with Grape Seed Proanthocyanidins] results in increased expression of PTP4A1 mRNA (PMID 24763279)
- [Catechin co-treated with Grape Seed Proanthocyanidins] results in increased expression of PTPN1 mRNA (PMID 24763279)
- [Catechin co-treated with Grape Seed Proanthocyanidins] results in decreased expression of PTPN7 mRNA (PMID 24763279)
- [Catechin co-treated with Grape Seed Proanthocyanidins] results in decreased expression of PTPRM mRNA (PMID 24763279)
- [Catechin co-treated with Grape Seed Proanthocyanidins] results in decreased expression of PTTG3P mRNA (PMID 24763279)
- [Catechin co-treated with Grape Seed Proanthocyanidins] results in decreased expression of PWWP3A mRNA (PMID 24763279)
- [Catechin co-treated with Grape Seed Proanthocyanidins] results in decreased expression of PYM1 mRNA (PMID 24763279)
- [Catechin co-treated with Grape Seed Proanthocyanidins] results in decreased expression of QRSL1 mRNA (PMID 24763279)
- [Catechin co-treated with Grape Seed Proanthocyanidins] results in increased expression of RAB5A mRNA (PMID 24763279)
- [Catechin co-treated with Grape Seed Proanthocyanidins] results in increased expression of RAB9BP1 mRNA (PMID 24763279)
- [Catechin co-treated with Grape Seed Proanthocyanidins] results in decreased expression of RAD9B mRNA (PMID 24763279)
- [Catechin co-treated with Grape Seed Proanthocyanidins] results in increased expression of RAN mRNA (PMID 24763279)
- [Catechin co-treated with Grape Seed Proanthocyanidins] results in increased expression of RAP2C mRNA (PMID 24763279)
- [Catechin co-treated with Grape Seed Proanthocyanidins] results in increased expression of RASAL2 mRNA (PMID 24763279)
- [Catechin co-treated with Grape Seed Proanthocyanidins] results in increased expression of RASD1 mRNA (PMID 24763279)
- [Catechin co-treated with Grape Seed Proanthocyanidins] results in decreased expression of RASGRP3 mRNA (PMID 24763279)
- [Catechin co-treated with Grape Seed Proanthocyanidins] results in decreased expression of RASSF4 mRNA (PMID 24763279)
- [Catechin co-treated with Grape Seed Proanthocyanidins] results in decreased expression of RECQL4 mRNA (PMID 24763279)
- [Catechin co-treated with Grape Seed Proanthocyanidins] results in increased expression of RER1 mRNA (PMID 24763279)
- [Catechin co-treated with Grape Seed Proanthocyanidins] results in decreased expression of REXO1L1P mRNA (PMID 24763279)
- [Catechin co-treated with Grape Seed Proanthocyanidins] results in decreased expression of RGMB-AS1 mRNA (PMID 24763279)
- [Catechin co-treated with Grape Seed Proanthocyanidins] results in decreased expression of RGS1 mRNA (PMID 24763279)
- [Catechin co-treated with Grape Seed Proanthocyanidins] results in decreased expression of RGS10 mRNA (PMID 24763279)
- [Catechin co-treated with Grape Seed Proanthocyanidins] results in decreased expression of RGS5 mRNA (PMID 24763279)
- [Catechin co-treated with Grape Seed Proanthocyanidins] results in decreased expression of RHOT2 mRNA (PMID 24763279)
- [Catechin co-treated with Grape Seed Proanthocyanidins] results in decreased expression of RING1 mRNA (PMID 24763279)
- [Catechin co-treated with Grape Seed Proanthocyanidins] results in decreased expression of RNASE10 mRNA (PMID 24763279)
- [Catechin co-treated with Grape Seed Proanthocyanidins] results in increased expression of RNF139 mRNA (PMID 24763279)
- [Catechin co-treated with Grape Seed Proanthocyanidins] results in decreased expression of RNF14 mRNA (PMID 24763279)
- [Catechin co-treated with Grape Seed Proanthocyanidins] results in increased expression of RNF19B mRNA (PMID 24763279)
- [Catechin co-treated with Grape Seed Proanthocyanidins] results in increased expression of RNF212 mRNA (PMID 24763279)
- [Catechin co-treated with Grape Seed Proanthocyanidins] results in decreased expression of RNF34 mRNA (PMID 24763279)
- [Catechin co-treated with Grape Seed Proanthocyanidins] results in increased expression of ROR2 mRNA (PMID 24763279)
- [Catechin co-treated with Grape Seed Proanthocyanidins] results in decreased expression of RPL17 mRNA (PMID 24763279)
- [Catechin co-treated with Grape Seed Proanthocyanidins] results in increased expression of RPL18 mRNA (PMID 24763279)
- [Catechin co-treated with Grape Seed Proanthocyanidins] results in decreased expression of RPL24 mRNA (PMID 24763279)
- [Catechin co-treated with Grape Seed Proanthocyanidins] results in increased expression of RPL30 mRNA (PMID 24763279)
- [Catechin co-treated with Grape Seed Proanthocyanidins] results in decreased expression of RPN2 mRNA (PMID 24763279)
- [Catechin co-treated with Grape Seed Proanthocyanidins] results in decreased expression of RPP25L mRNA (PMID 24763279)
- [Catechin co-treated with Grape Seed Proanthocyanidins] results in increased expression of RPS15 mRNA (PMID 24763279)
- [Catechin co-treated with Grape Seed Proanthocyanidins] results in increased expression of RPS16 mRNA (PMID 24763279)
- [Catechin co-treated with Grape Seed Proanthocyanidins] results in increased expression of RPS26 mRNA (PMID 24763279)
- [Catechin co-treated with Grape Seed Proanthocyanidins] results in increased expression of RPS4Y1 mRNA (PMID 24763279)
- [Catechin co-treated with Grape Seed Proanthocyanidins] results in increased expression of RRAGA mRNA (PMID 24763279)
- [Catechin co-treated with Grape Seed Proanthocyanidins] results in decreased expression of RRP8 mRNA (PMID 24763279)
- [Catechin co-treated with Grape Seed Proanthocyanidins] results in decreased expression of RRS1 mRNA (PMID 24763279)
